4,4'-(carbonylbis(imino-3,1-phenylenecarbonylimino-3,1-(4-methylphenylene)carbonylimino))bis(1,3-xylene-alpha,alpha'-diphosphonic acid)
Homo sapiens, Comparative Toxicogenomics Database, MeSH C546599

Interactions in context:
- [4,4'-(carbonylbis(imino-3,1-phenylenecarbonylimino-3,1-(4-methylphenylene)carbonylimino))bis(1,3-xylene-alpha,alpha'-diphosphonic acid) binds to and results in increased activity of P2RY11 protein] which results in increased expression of CXCL8 protein (PMID 19815812)
- 4,4'-(carbonylbis(imino-3,1-phenylenecarbonylimino-3,1-(4-methylphenylene)carbonylimino))bis(1,3-xylene-alpha,alpha'-diphosphonic acid) binds to and results in increased activity of P2RY11 protein (PMID 19815812)
